MAK10 (SGD:S000000779)
GO-CAM causal activity model. Organism: Saccharomyces cerevisiae S288C.

Annotated activities:
- MAK10 acts in macroautophagy [mutant phenotype: PMID 19793921]
- MAK10 acts in N-terminal protein amino acid acetylation [mutant phenotype: PMID 11274203]
Other statements:
- MAK10 (contributes to protein-N-terminal amino-acid acetyltransferase activity) [mutant phenotype: PMID 11274203]
- MAK10 (located in cytoplasm) [high throughput direct assay: PMID 14562095]
- MAK10 (part of NatC complex) [direct assay: PMID 10504710]